Pathway figure: Emerging Technologies for Delivery of Biotherapeutics and Gene Therapy Across the Blood–Brain Barrier
Paper: Emerging Technologies for Delivery of Biotherapeutics and Gene Therapy Across the Blood–Brain Barrier. Danica B. Stanimirovic, et al. BioDrugs. 2018;32(6):547-559. PMC6290705, F1
Possible Homo sapiens genes, matched automatically to the figure's text: TH, CLTC, CLTB, CLTA

Caption: A schematic depiction of the design and mechanisms of blood–brain barrier (BBB) transmigration of three emerging brain delivery technologies: BBB-crossing antibodies (a), brain-tropic adenoviral vectors (b) and engineered extracellular vesicles (c, d). a BBB-crossing antibodies are raised against a select number of BBB receptors that undergo receptor-mediated transcytosis (RMT) (Table ). Therapeutic antibodies (TH-Ab) or other therapeutic cargoes, bio-engineered to incorporate BBB-crossing function, internalize via clathrin-coated vesicles and are trafficked through the early endosome pathway, including multivesicular bodies (MVB). They are released on the abluminal side of the BBB, as free antibodies or, in some cases, via exosomes, where therapeutic cargoes engage central targets (such as misfolded proteins or receptors on parenchymal cells) or replace missing molecules (for example growth factors or enzymes). The carrier receptor is recycled back to the luminal membranes via recycling endosomes to accept new cargoes from the circulatory compartment. b Brain-tropic and non-brain-tropic AAVs, AAV9 and AAV2 respectively, recognize discrete receptors on brain endothelial cells that initiate internalization. Thereafter, distinct intracellular trafficking routes are utilized by AAV9 and AAV2, with the former undergoing active transcytosis across the BBB and the later peri-nuclear/nuclear localization and transduction of the endothelial cells. Following transcytosis across the BBB, AAV9 is taken up by and subsequently transduces parenchymal cells. AAV9 is also capable of spreading within the brain by anterograde, retrograde and trans-synaptic neuronal transport. c Exosomes can be used as brain delivery vehicles in either their natural or in engineered forms. They can be loaded with various gene-based (siRNA, miRNA, DNA) and protein-based (antibodies, peptides) biotherapeutics. Specific targeting ligands are genetically engineered into the exosomal membranes in producing cells to achieve BBB crossing and/or drug delivery to target cells. d Natural exosomes may internalize into brain endothelial cells by fusion with the plasma membrane and release their cargoes into endothelial cells. Exosomes expressing RMT ligands likely undergo clathrin-dependent endocytosis, trafficking and abluminal release. Transcytosing exosomes could target parenchymal cells or release their cargo into the brain extracellular space. AAV adeno-associated virus, MVB multivesicular body; TH Ab therapeutic antibody
